lubeluzole
Bos taurus, Comparative Toxicogenomics Database, MeSH C097722

Effects on cell and tissue processes:
- lubeluzole analog inhibits the reaction [Potassium results in increased catecholamine secretion], in Adrenal Medulla, Chromaffin Cells, Cells, Cultured (PMID 9151946)
- lubeluzole inhibits the reaction [Potassium results in increased catecholamine secretion], in Adrenal Medulla, Chromaffin Cells, Cells, Cultured (PMID 9151946)
- lubeluzole inhibits the reaction [Ruthenium Red results in decreased release of sequestered calcium ion into cytosol], in Adrenal Medulla, Mitochondria (PMID 7540145)
